HECTD1 (HECT domain containing 1)
Signalling relations curated in SPIKE. Organism: Homo sapiens.

- Interacts with: IGSF1 (Y2H) [PMID 12421765, 17145710]; YWHAB (Y2H) [PMID 17145710]; DDX21 (IP) [PMID 17353931]